Cross-talk between HIF and p53 as mediators of molecular responses to physiological and genotoxic stresses
Cross-talk between HIF and p53 as mediators of molecular responses to physiological and genotoxic stresses. Joanna Obacz, et al. Mol Cancer. 2013;12:93-93. PMC3844392, F1

HIF-1 and/or p53 regulated genes mediating adaptation to cellular stresses through activation of different pathways. Upon hypoxia, the interaction between HIF-1α and von Hippel Lindau protein (pVHL) is disrupted, leading to HIF-1α translocation into nucleus, dimerization with HIF-1β subunit and formation of HIF-1 active form, which can regulate transcription of target genes . HIF-1 activates lactate dehydrogenase (LDH-A), pyruvate dehydrogenase kinase 1 (PDK1), phosphoglycerate mutase (PGM) and glucose transporter 1 (GLUT-1) to switch into more glycolytic phenotype []. To prevent apoptosis, it induces survivin expression [] and downregulates BAX, BID and caspases activity []. HIF-1 can also induce autophagy by upregulation of beclin-1, BNIP3 and NIX []. Through modulating vascular endothelial growth factor (VEGF) [], angiopioetin-2 (Ang-2) [], carbonic anhydrase IX (CA IX) [] and p21WAF1[] expression, HIF-1 triggers activation of pro-survival pathways. Different molecular stresses (including DNA damage, hypoxia, oxidative stress), cause dissociation of p53 from murine double minute 2 (MDM2) complex, enabling its binding to regulatory elements of target genes []. Thereby p53 can repress glycolysis by altering expression of GLUT-1, PGM, TP53-induced glycolysis and apoptosis regulator (TIGAR) and inhibits pentose phosphate pathway by downregulating glucose-6-phosphate dehydrogenase (G6PDH) []. p53 regulates expression of many pro-apoptotic proteins, including PUMA, NOXA, CD95, Apaf1, BAX, BID and caspases []. Induction of autophagy by p53 relies on activation of damage-regulated autophagy modulator (DRAM) [], sestrin 1, sestrin 2 and AMP-dependent kinase (AMPK) [], but depending on cellular localization it can also inhibit this process []. Regulation the expression of transcription factor ATF3 enables adaptation to hypoxia, ER stress, oxidative stress and genotoxic stress [], whereas during hypoxia induction of p21WAF1 causes cell cycle arrest []. p53 suppresses Akt-mTOR axis by transactivation of PTEN, TSC2 and AMPKβ1 [].

Automatic matches of the figure's words to Homo sapiens gene names (unchecked): PDK1, BNIP3, BAX, BID, ATF3, TIGAR, TSC2, APAF1, PTEN, MDM2
